A KEGG module

[Reaction steps]
1. Catechol => cis,cis-Muconate. Catechol + Oxygen <=> cis,cis-Muconate (R00817, EC 1.13.11.1); catalysed by catechol 1,2-dioxygenase (catA, K03381).
2. cis,cis-Muconate => (S)-5-Oxo-2,5-dihydrofuran-2-acetate. cis,cis-Muconate <=> (S)-5-Oxo-2,5-dihydrofuran-2-acetate (R06989, EC 5.5.1.1); catalysed by muconate cycloisomerase (catB, K01856).
3. (S)-5-Oxo-2,5-dihydrofuran-2-acetate => 2-Oxo-2,3-dihydrofuran-5-acetate. (S)-5-Oxo-2,5-dihydrofuran-2-acetate <=> 2-Oxo-2,3-dihydrofuran-5-acetate (R06990, EC 5.3.3.4); catalysed by muconolactone D-isomerase (catC, K03464).
4. 2-Oxo-2,3-dihydrofuran-5-acetate => 3-Oxoadipate. 2-Oxo-2,3-dihydrofuran-5-acetate + H2O <=> 3-Oxoadipate (R02991, EC 3.1.1.24); catalysed by 3-oxoadipate enol-lactonase (pcaD, K01055), 3-oxoadipate enol-lactonase / 4-carboxymuconolactone decarboxylase (pcaL, K14727).

[Required orthologs, block by block]
1. catechol 1,2-dioxygenase (catA, K03381)
2. muconate cycloisomerase (catB, K01856)
3. muconolactone D-isomerase (catC, K03464)
4. 3-oxoadipate enol-lactonase (pcaD, K01055) or 3-oxoadipate enol-lactonase / 4-carboxymuconolactone decarboxylase (pcaL, K14727)

[Logical definition]
K03381 K01856 K03464 (K01055,K14727)

[Organisms with the complete set]
* 831 genomes: Bacteria 831
* Including Escherichia fergusonii, Enterobacter pasteurii, Enterobacter soli, Klebsiella pneumoniae subsp. pneumoniae MGH 78578 (serotype K52), Klebsiella pneumoniae subsp. pneumoniae NTUH-K2044 (serotype K1), Klebsiella pneumoniae subsp. pneumoniae HS11286

The module described above: Catechol ortho-cleavage, catechol => 3-oxoadipate
KEGG module M00568
Class: Pathway modules > Xenobiotics biodegradation > Aromatics degradation

[Pathways]
* Benzoate degradation (map00362)
* Metabolic pathways (map01100)
* Microbial metabolism in diverse environments (map01120)
* Degradation of aromatic compounds (map01220)

[Reaction modules]
* RM008  Ortho-cleavage of dihydroxylated aromatic ring (beta-ketoadipate pathway)
